FOXC2 (forkhead box C2 (MFH-1, mesenchyme forkhead 1))
Signalling relations curated in SPIKE. Organism: Homo sapiens.

- Upstream: KMT2A activates (+) FOXC2 [Milne 2005, PMID 16199523]
- Upstream: KMT2A regulates (effect not stated) FOXC2 by transcription regulation [Milne 2005, PMID 16199523]